glycine/sarcosine N-methyltransferase
KEGG ortholog K18896
Symbol: gsmt
EC: 2.1.1.156

[Reactions catalysed]
2 S-Adenosyl-L-methionine + Glycine <=> 2 S-Adenosyl-L-homocysteine + N,N-Dimethylglycine (R10060)

[Pathways]
Glycine, serine and threonine metabolism (map00260)
Metabolic pathways (map01100)

[Functional classification]
Enzymes > 2. Transferases > 2.1  Transferring one-carbon groups > 2.1.1  Methyltransferases > 2.1.1.156  glycine/sarcosine N-methyltransferase

[Cross-references]
COG: COG0500
GO: 0017174 0052730

[References]
Nyyssola A et al. Extreme halophiles synthesize betaine from glycine by methylation. J Biol Chem 275:22196-201 (2000) doi:10.1074/jbc.M910111199
